Organism: Homo sapiens

Complexes listed under this subunit:
1. HT_DM_Cluster328: TMED8, [this subunit], ACBD3 [Compleat; PMID 22036573]

Subunit: BLZF1